Candidate Homo sapiens genes, from OCR of the figure and alias matching: OGT, GFPT1, GAPDH

Caption: Hexosamine biosynthesis pathway. GAPDH, glyceraldehyde 3-phosphate dehydrogenase; GFAT, glutamine:fructose-6-phosphate amidotransferase; OGT,O-linked N-acetylglucosamine (GlcNAc) transferase; O-GlcNAcase, O-GlcNAc-selective beta-N-acetylglucosaminidase; UDP-GlcNAc, uridine diphosphate-N-acetylglucosamine.
Paper: Enzymatic and non-enzymatic post-translational modifications linking diabetes and heart disease. Yasuhiko Yamamoto, et al. J Diabetes Investig. 2015 Jan;6(1):16-17. PMC4296697, F1
Pathway figure: Hexosamine biosynthesis pathway
